Pathway: L-tryptophan biosynthesis
Organism: Acidovorax sp. (strain JS42)

Class: Amino-acid biosynthesis

Sub-pathway: L-tryptophan from chorismate
Step 2 of 5: Anthranilate phosphoribosyltransferase, gene trpD (Ajs_0369), UniProt A1W2Z7, EC 2.4.2.18
  N-(5-phospho-beta-D-ribosyl)anthranilate + diphosphate = 5-phospho-alpha-D-ribose 1-diphosphate + anthranilate [RHEA:11768]
  Cofactors: Mg(2+)
  Evidence for the pathway: by sequence model
Step 4 of 5: Indole-3-glycerol phosphate synthase, gene trpC (Ajs_0370), UniProt A1W2Z8, EC 4.1.1.48
  1-(2-carboxyphenylamino)-1-deoxy-D-ribulose 5-phosphate + H(+) = (1S,2R)-1-C-(indol-3-yl)glycerol 3-phosphate + CO2 + H2O [RHEA:23476]
  Evidence for the pathway: by sequence model
Step 5 of 5: Tryptophan synthase alpha chain, gene trpA (Ajs_3240), UniProt A1WAT8, EC 4.2.1.20
  (1S,2R)-1-C-(indol-3-yl)glycerol 3-phosphate + L-serine = D-glyceraldehyde 3-phosphate + L-tryptophan + H2O [RHEA:10532]
  Function: The alpha subunit is responsible for the aldol cleavage of indoleglycerol phosphate to indole and glyceraldehyde 3-phosphate.
  Evidence for the pathway: by sequence model
